RHEA:61664: farnesol kinase

Enzyme classification: EC 2.7.1.216, farnesol kinase
Equation: (2E,6E,10E)-geranylgeraniol + ATP = (2E,6E,10E)-geranylgeranyl phosphate + ADP + H(+)
Left side:
- (2E,6E,10E)-geranylgeraniol [(E,E,E)-geranylgeraniol]: CHEBI:46762; formula C20H34O, charge 0; SMILES CC(C)=CCC/C(C)=C/CC/C(C)=C/CC/C(C)=C/CO
- ATP [ATP(4−)]: CHEBI:30616; formula C10H12N5O13P3, charge -4; SMILES Nc1ncnc2c1ncn2[C@@H]1O[C@H](COP(=O)([O-])OP(=O)([O-])OP(=O)([O-])[O-])[C@@H](O)[C@H]1O
Right side:
- (2E,6E,10E)-geranylgeranyl phosphate [(2E,6E,10E)-geranylgeranyl phosphate(2−)]: CHEBI:144936; formula C20H33O4P, charge -2; SMILES CC(C)=CCC/C(C)=C/CC/C(C)=C/CC/C(C)=C/COP(=O)([O-])[O-]
- ADP [ADP(3−)]: CHEBI:456216; formula C10H12N5O10P2, charge -3; SMILES Nc1ncnc2c1ncn2[C@@H]1O[C@H](COP(=O)([O-])OP(=O)([O-])[O-])[C@@H](O)[C@H]1O
- H(+) [hydron]: CHEBI:15378; formula H, charge 1; SMILES [H+]
Reaction SMILES (left to right): CC(C)=CCC/C(C)=C/CC/C(C)=C/CC/C(C)=C/CO.NC1=NC=NC2=C1N=CN2[C@@H]1O[C@H](COP(=O)([O-])OP(=O)([O-])OP(=O)([O-])[O-])[C@@H](O)[C@H]1O>>CC(C)=CCC/C(C)=C/CC/C(C)=C/CC/C(C)=C/COP(=O)([O-])[O-].NC1=NC=NC2=C1N=CN2[C@@H]1O[C@H](COP(=O)([O-])OP(=O)([O-])[O-])[C@@H](O)[C@H]1O.[H+]
Status: approved, chemically balanced.
Cross-references: MetaCyc RXN-12325

Enzymes curated in Swiss-Prot (1 proteins, 1 organisms):
- Arabidopsis thaliana (Mouse-ear cress): FOLK, Farnesol kinase, chloroplastic (Q67ZM7; physiological direction left-to-right; experimental; PMID:21395888)

Literature: PMID:21395888, PMID:8830051
